Regulon: SMb20667 regulon
Organism: Rhizobium leguminosarum bv. viciae 3841
Source: RegPrecise 3
Regulator type: Transcription factor
Size: 6 genes in 2 operons
Method: comparative genomics reconstruction; positions are relative to the first gene's start codon
Biological process: Sugar utilization
Regulator family: LacI
Regulator locus tag: pRL120618
Regulog: SMb20667 - Rhizobiales

Regulated operons:
Operon COG2271-ygbJ-ygbM-ygbK
  Sites: TTTTGGCAGCGCTACCAATT at -56 (score 6.5); CGTTGGCAGCGCTGCCAAAA at -33 (score 6.5)
  COG2271 (pRL120617): Putative sugar acid transporter, MFS family
  ygbJ (pRL120616): 3-hydroxyacid dehydrogenase/reductase
  ygbM (pRL120615): Hydroxypyruvate isomerase (EC 5.3.1.22)
  ygbK (pRL120614): Uncharacterized protein conserved in bacteria
Operon SMb20667-ygbL
  Sites: TTTTGGCAGCGCTGCCATTC at -200 (score 6.6); TTTTGGCAGCGCTGCCAACG at -169 (score 6.5); AATTGGTAGCGCTGCCAAAA at -146 (score 6.5)
  SMb20667 (pRL120618): Putative transcriptional regulator SMb20667, LacI family
  ygbL (pRL120619): Ribulose-5-phosphate 4-epimerase and related epimerases and aldolases
